Candidate Homo sapiens genes, from OCR of the figure and alias matching: CACNA1E

Caption: Schematic biosynthetic pathway of tropane alkaloid in A. acutangulus. From the picture, we know that anisodine comes from the change of scopolamine (result is not present).
Paper: Co-expression of AaPMT and AaTRI effectively enhances the yields of tropane alkaloids in Anisodus acutangulus hairy roots. Guoyin Kai, et al. BMC Biotechnol. 2011;11:43-43. PMC3111346, Figure 1
Pathway figure: Schematic biosynthetic pathway of tropane alkaloid in A
